SMAD5 (Homo sapiens): relations recorded in Comparative Toxicogenomics Database
Pathway Commons computed the links between genes from records about chemicals. Many just mean that two genes share a chemical or a treatment in the cited papers.

SMAD5 has its expression controlled by GREM1 [PMID 22525892]; SMAD5-AS1 [PMID 33656867].
SMAD5 has its state changed by BMP6 [PMID 9442019, 10504300, 15975920, 16931515]; EGF [PMID 23566955]; GDF2 [PMID 9748228, 9920917, 17068149, 17311849, 19592636].
SMAD5 is affected by Aflatoxin B2 alpha [PMID 30157460]; Arsenic [PMID 24675094]; CGP 52608 [PMID 28238834]; Copper [PMID 20971185]; Resveratrol [PMID 21745208]; Vitamin E [PMID 19244175]; aflatoxin B1 [PMID 22100608, 27153756, 30157460]; all-trans-retinoic acid [PMID 33167477]; aristolochic acid A [PMID 22525892]; aucubin [PMID 29408431]; benzo[a]pyrene [PMID 27901495, 30157460]; benzo[a]pyrene diol epoxide I [PMID 20018196, 26238291]; bexarotene [PMID 17178900]; bisphenol A [PMID 22576693]; cadmium atom [PMID 35301059]; caffeine [PMID 35688186]; copper(II) sulfate [PMID 19549813]; coumarin [PMID 35688186]; cyclosporin A [PMID 27989131]; deguelin [PMID 33512557]; dorsomorphin [PMID 23936038]; ethyl methanesulfonate [PMID 23649840]; formaldehyde [PMID 23649840]; hydrogen peroxide [PMID 18951874]; ivermectin [PMID 32959892].
SMAD5 is affected by leflunomide [PMID 28988120]; methyl methanesulfonate [PMID 23649840]; pesticide [PMID 28396702]; picoxystrobin [PMID 33512557]; quercetin [PMID 15309432]; rotenone [PMID 33512557]; sirtinol [PMID 21745208]; sodium arsenite [PMID 23566955]; tert-butyl hydroperoxide [PMID 27509014]; testosterone enanthate [PMID 17440010]; theophylline [PMID 18951874]; valproic acid [PMID 23179753, 27188386, 29154799].
SMAD5 is in a complex with RORA.